N-(3-aminopropyl)-N'-(3-((3-aminopropyl)amino)propyl)-1,3-propanediamine (cpd23905) in ModelSEED biochemistry

formula C12H35N5, charge 4, mass 245.0; SMILES [NH3+]CCCNCCC[NH2+]CCC[NH2+]CCC[NH3+]; InChIKey BELZJFWUNQWBES-UHFFFAOYSA-R

Synonyms: N-(3-aminopropyl)-N'-(3-((3-aminopropyl)amino)propyl)propane-1,3-diamine; N-(3-aminopropyl)-N'-{3-[(3-azaniumylpropyl)azaniumyl]propyl}propane-1,3-diaminium; caldopentamine; tetrapropylenepentamine; tetratrimethylenepentamine

MetaCyc CPD-13491; ChEBI 82769

Formed in:
- H2O [inside] + ATP [inside] + N-(3-aminopropyl)-N'-(3-((3-aminopropyl)amino)propyl)-1,3-propanediamine [outside] => ADP [inside] + Phosphate [inside] + H+ [inside] + N-(3-aminopropyl)-N'-(3-((3-aminopropyl)amino)propyl)-1,3-propanediamine [inside] (rxn18668, EC 3.6.3.31)
- S-Adenosylmethioninamine + 1,5,9,13-tetraazatridecane => H+ + 5-Methylthioadenosine + N-(3-aminopropyl)-N'-(3-((3-aminopropyl)amino)propyl)-1,3-propanediamine (rxn46744, EC 2.5.1.127)